resorcinol
Rattus norvegicus, Comparative Toxicogenomics Database, MeSH C031389

Resorcinol results in decreased activity of protein:
- Tpo (PMID 31629072)

Effects on cell and tissue processes:
- [Saccharin affects metabolic process] which results in increased abundance of resorcinol, in Feces (PMID 35588986)
